TWISTing Stemness, Inflammation, and Proliferation of Epithelial Ovarian Cancer Cells through MIR199A2/214
PMC2889129
